A KEGG ortholog group

## Reactions catalysed
  6-Mercaptopurine + S-Adenosyl-L-methionine <=> 6-Methylmercaptopurine + S-Adenosyl-L-homocysteine (R08236)
  6-Thioinosine-5'-monophosphate + S-Adenosyl-L-methionine <=> 6-Methylthiopurine 5'-monophosphate ribonucleotide + S-Adenosyl-L-homocysteine (R08239)
  6-Thioguanosine monophosphate + S-Adenosyl-L-methionine <=> 6-Methylthioguanosine monophosphate + S-Adenosyl-L-homocysteine (R08246)

## Pathways
  Drug metabolism - other enzymes (map00983)

## Diseases
  Poor metabolism of thiopurines (H00964)

## Functional classification
  Enzymes > 2. Transferases > 2.1  Transferring one-carbon groups > 2.1.1  Methyltransferases > 2.1.1.67  this ortholog

The ortholog described above: thiopurine S-methyltransferase
KEGG ortholog K00569
Symbol: TPMT, tpmT
EC: 2.1.1.67

## Genes in model organisms
  Homo sapiens (human): TPMT
  Mus musculus (house mouse): Tpmt
  Rattus norvegicus (rat): Tpmt
  Danio rerio (zebrafish): tpmt.1, tpmt.2
  Pseudomonas aeruginosa PAO1: tpm

## Cross-references
  COG: COG0500
  GO: 0008119

## References
  Peng Y et al. Structural basis of substrate recognition in thiopurine s-methyltransferase. Biochemistry 47:6216-25 (2008) doi:10.1021/bi800102x
